DNA polymerase epsilon
Type: complex
Organism: Homo sapiens
Identifier: SIGNOR-C377
Members: POLE2, POLE, POLE4, POLE3

Targets:
1. DNA polymerase epsilon (complex) up-regulates DNA_repair (phenotype) (indirect). PMID 10801849
2. DNA polymerase epsilon (complex) up-regulates DNA_replication (phenotype) (indirect). PMID 12930972